Reaction: citrate + 6 H(+) + ATP + CoA = (3S)-Citryl-CoA + ADP + phosphate
Mass and charge balanced.
Compounds:
- citrate (MNXM1107752; chebi:16947), C6H5O7, charge -3, SMILES O=C([O-])CC(O)(CC(=O)[O-])C(=O)[O-]
- H(+) (MNXM1; mnx:PROTON), H, charge 1, SMILES [H+]
- ATP (MNXM3; chebi:30616), C10H12N5O13P3, charge -4, SMILES NC1=NC=NC2=C1N=CN2[C@@H]1O[C@H](COP(=O)([O-])OP(=O)([O-])OP(=O)([O-])[O-])[C@@H](O)[C@H]1O
- CoA (MNXM727276; chebi:57287), C21H32N7O16P3S, charge -4, SMILES CC(C)(COP(=O)([O-])OP(=O)([O-])OC[C@H]1O[C@@H](N2C=NC3=C2N=CN=C3N)[C@H](O)[C@@H]1OP(=O)([O-])[O-])[C@@H](O)C(=O)NCCC(=O)NCCS
- (3S)-Citryl-CoA (MNXM1107836; keggC:C00566), C27H42N7O22P3S, charge 0, SMILES CC(C)(COP(=O)(O)OP(=O)(O)OC[C@H]1O[C@@H](N2C=NC3=C2N=CN=C3N)[C@H](O)[C@@H]1OP(=O)(O)O)[C@@H](O)C(=O)NCCC(=O)NCCSC(=O)C[C@](O)(CC(=O)O)C(=O)O
- ADP (MNXM40333; chebi:456216), C10H12N5O10P2, charge -3, SMILES NC1=NC=NC2=C1N=CN2[C@@H]1O[C@H](COP(=O)([O-])OP(=O)([O-])[O-])[C@@H](O)[C@H]1O
- phosphate (MNXM9; chebi:43474), HO4P, charge -2, SMILES [H]OP(=O)([O-])[O-]

The same reaction in each source database:
- KEGG: ATP + Citrate + CoA <=> ADP + Orthophosphate + (3S)-Citryl-CoA

Names: citrate:CoA ligase (ADP-forming); citrate--CoA ligase
EC numbers: 6.2.1.18 (citrate--CoA ligase)
Source identifiers: KEGG R01322
MetaNetX MNXR191221
